Text mining of the figure suggests these Homo sapiens genes: C3, CFH, CFI

Caption: Normal regulation of the complement AP. CFI is responsible for the proteolytic inactivation of C3b to iC3b (inactive C3b) and ultimately, the C3 breakdown products C3d and C3g, thus irreversibly preventing reassembly of the C3 convertase. MCP (CD46) is a surface-expressed regulator that has decay accelerating activity and acts as a cofactor for CFI. CFH is one of the most important regulators of the AP, controlling complement activation in several ways. It decreases the formation of C3b by competing with CFB in binding to C3b and accelerating the dissociation of the C3bBb convertase complex (decay accelerating activity). In addition, it acts as a cofactor for CFI in the cleavage of C3b to iC3b in concert with MCP. CFH protects against complement-mediated damage both in the fluid phase and on the host cell surface. Additional control of the cascade occurs through the CFHR protein family. CFHR consists of five proteins that are structurally and functionally related to CFH: CFHR1, CFHR2, CFHR3, CFHR4, and CFHR5. These CFHR proteins compete with CFH for binding to C3b but have no direct complement inhibiting actions. Although the CFH-C3b interaction prevents further C3b generation, the CFHR protein-C3b interaction enables C3b amplification to proceed unhindered. This process is termed CFH deregulation. The ratio between CFH and CFHR proteins is, thus, critical for fine tuning complement regulation.
Paper: Kidney Disease Caused by Dysregulation of the Complement Alternative Pathway: An Etiologic Approach. An S. De Vriese, et al. J Am Soc Nephrol. 2015 Dec;26(12):2917-2929. PMC4657846, Figure 2
Pathway figure: Normal regulation of the complement AP
